Data on one enzyme class from the literature (BRENDA) (part 2 of 2)

Subunits:
- 59815, isofom FMO3, calculated from amino acid sequence; Oryctolagus cuniculus [Burnettt 1994]
- x * 56000, SDS-PAGE; Homo sapiens, Canis lupus familiaris [Lickteig 2009]
- x * 60000, SDS-PAGE; Homo sapiens [Catucci 2012]
- x * 62992, isoform FMO4, calculated from amino acid sequence; Oryctolagus cuniculus [Burnettt 1994]

Molecular weight:
- 130000 Da (gel filtration); Calanus finmarchicus [Strøm 1980]
- 56000 Da (x * 56000, SDS-PAGE); Homo sapiens, Canis lupus familiaris [Lickteig 2009]
- 59815 Da (59815, isofom FMO3, calculated from amino acid sequence); Oryctolagus cuniculus [Burnettt 1994]
- 60000 Da (x * 60000, SDS-PAGE); Homo sapiens [Catucci 2012]
- 62992 Da (x * 62992, isoform FMO4, calculated from amino acid sequence); Oryctolagus cuniculus [Burnettt 1994]

pH optimum:
- 7-8; Nocardiopsis alba [Goris 2020]
- 7-9; Methylophaga aminisulfidivorans [Goris 2020]
- 7.5-9; Micrococcus terreus [Goris 2020]
- 7.7-7.8; Calanus finmarchicus [Strøm 1980]

pH range:
- 7.4-8.4 (the activity is approximately twice as high at pH 8.4 as at pH 7.4); Rattus norvegicus, Homo sapiens [Fedejko-Kap 2011]

Temperature optimum:
- 14 °C; Calanus finmarchicus [Strøm 1980]
- 29 °C; Nocardiopsis alba, Micrococcus terreus [Goris 2020]
- 44 °C; Methylophaga aminisulfidivorans [Goris 2020]

Temperature range:
- 10-20 °C; Calanus finmarchicus [Strøm 1980]
- 40 °C (no residual activity); Micrococcus terreus [Goris 2020]
- 44 °C (no residual activity); Nocardiopsis alba [Goris 2020]
- 50 °C (no residual activity); Methylophaga aminisulfidivorans [Goris 2020]

pH stability:
- 4-9 (the enzyme is stable at 0°C for 30min at any pH value in the range 4.0-9.0); Aminobacter aminovorans [Large 1972]

Thermal stability:
- 20 °C (the enzyme is stable for 30 min at temperatures between 0 and 20°C, when the enzyme is preincubated for 30 min at temperatures above 20°C, a decrease in enzymic activity ensues); Calanus finmarchicus [Strøm 1980]
- 35 °C (the enzyme has a half-life in the crude extract of 20 min at 35°C); Aminobacter aminovorans [Large 1972]
- 42.2 °C (melting temperature); Micrococcus terreus [Goris 2020]
- 46.7 °C (melting temperature); Methylophaga aminisulfidivorans [Goris 2020]
- 63.7 °C (melting temperature); Nocardiopsis alba [Goris 2020]

Stability:
- addition of FAD and dithiothreitol together with NADPH improves the stability of the enzyme; Calanus finmarchicus [Strøm 1980]

Crystal structure:
- structures of Tmm and Tmm soaked with dimethylsulfide. The binding of dimethylsulfide may repel the nicotinamide ring of NADP+, and make NADP+ generate a conformational change, shutting off the substrate entrance and exposing the active C4a-(hydro)peroxyflavin to dimethylsulfide to complete the oxidation; Candidatus Pelagibacter sp. HTCC7211 [Wang 2021]

Cloning:
- expressed in Escherichia coli; Homo sapiens [Adali 1999]
- expressed in Escherichia coli BLR(DE3) pLysS cells; Ruegeria pomeroyi, Roseovarius sp., Candidatus Pelagibacter ubique, Methylocella silvestris [Chen 2011]
- expressed in Saccharomyces cerevisiae strain 334 and in Escherichia coli JM109 cells; Oryctolagus cuniculus [Burnettt 1994]
- expressed in Sf9 insect cells; Homo sapiens, Mus musculus [Henderson 2008]
- expressed in Spodoptera frugiperda insect cells using a baculovirus expression system; Canis lupus familiaris [Lickteig 2009]
- expressed in Trichoplusia ni cells and in Escherichia coli strain XL-1 Blue; Homo sapiens [Haining 1997]
- expressed in Trichoplusia ni cells using a baculovirus expression vector system; Homo sapiens [Lang 1998]
- wild type and truncated enzymes are expressed in Escherichia coli JM109 cells; Homo sapiens [Catucci 2012]

Purification:
- ammonium sulfate precipitation, Sephadex G-200 gel filtration, DEAE-cellulose column chromatography, and calcium phosphate chromatography; Calanus finmarchicus [Strøm 1980]
- cholate solubilization and sequential column chromatography on octyl-Sepharose, DEAE-Sepharose, and hydroxyapatite; Homo sapiens [Haining 1997]
- DEAE ion exchange column chromatography and Ni affinity column chromatography; Homo sapiens [Catucci 2012]

Enzyme: EC 1.14.13.148: trimethylamine monooxygenase.
Names used:
- dimethyl sulfoxide/trimethylamine N-oxide reductase; Candidatus Pelagibacter sp. HTCC7211 [Wang 2021]
- EC 1.14.13.8 (assigned to); Homo sapiens, Oryctolagus cuniculus [Adali 1999, Dolphin 1997, Burnettt 1994, Koukouritaki 2005]
- FAD-containing monooxygenase; Rattus norvegicus [Gut 1991]
- flavin containing monooxygenase 3; Homo sapiens [Klick 2008]
- flavin monooxygenase 3; Homo sapiens [Adali 1999]
- flavin-containing monooxygenase; Homo sapiens, Mus musculus, Oryctolagus cuniculus, Ruegeria pomeroyi, Roseovarius sp., Candidatus Pelagibacter ubique, Methylocella silvestris, Rattus norvegicus [Adali 1999, Henderson 2008, Lang 1998, Treacy 1998, Burnettt 1994, Chen 2011, Mitchell 2010, Fedejko-Kap 2011]
- flavin-containing monooxygenase 3; Homo sapiens, Canis lupus familiaris [Lickteig 2009, Catucci 2012, Dolphin 1997, Koukouritaki 2005]
- FMO; Rattus norvegicus, Ruegeria pomeroyi, Roseovarius sp., Candidatus Pelagibacter ubique, Methylocella silvestris [Gut 1991, Chen 2011]
- FMO3; Homo sapiens, Canis lupus familiaris [Adali 1999, Klick 2008, Lickteig 2009, Catucci 2012, Haining 1997, Dolphin 1997, Koukouritaki 2005, Mitchell 2010]
- FMO3 (isoform); Homo sapiens, Oryctolagus cuniculus [Treacy 1998, Burnettt 1994]
- FMO3 (isozyme); Homo sapiens, Mus musculus, Rattus norvegicus [Henderson 2008, Fedejko-Kap 2011]
- FMO3 (most active isoform); Homo sapiens [Lang 1998]
- FMO4 (isoform); Oryctolagus cuniculus [Burnettt 1994]
- PB7211; Candidatus Pelagibacter sp. HTCC7211 [Wang 2021]
- TMA monooxygenase; Calanus finmarchicus, Ruegeria pomeroyi, Roseovarius sp., Candidatus Pelagibacter ubique, Methylocella silvestris [Strøm 1980, Chen 2011]
- TMA N-oxygenase; Homo sapiens [Lang 1998]
- TMM; Ruegeria pomeroyi, Roseovarius sp., Candidatus Pelagibacter ubique, Methylocella silvestris, Methylophaga aminisulfidivorans, Nocardiopsis alba, Micrococcus terreus [Chen 2011, Goris 2020]

References:
[Adali 1999] Adali, O.; Carver, G.C.; Philpot, R.M. The effect of arginine-428 mutation on modulation of activity of human liver flavin monooxygenase 3 (FMO3) by imipramine and chlorpromazine (1999), Exp. Toxicol. Pathol., 51, 271-276.
[Klick 2008] Klick, D.E.; Shadley, J.D.; Hines, R.N. Differential regulation of human hepatic flavin containing monooxygenase 3 (FMO3) by CCAAT/enhancer-binding protein beta (C/EBPbeta) liver inhibitory and liver activating proteins (2008), Biochem. Pharmacol., 76, 268-278.
[Lickteig 2009] Lickteig, A.J.; Riley, R.; Melton, R.J.; Reitz, B.A.; Fischer, H.D.; Stevens, J.C. Expression and characterization of functional dog flavin-containing monooxygenase 3 (2009), Drug Metab. Dispos., 37, 1987-1990.
[Henderson 2008] Henderson, M.C.; Siddens, L.K.; Morre, J.T.; Krueger, S.K.; Williams, D.E. Metabolism of the anti-tuberculosis drug ethionamide by mouse and human FMO1, FMO2 and FMO3 and mouse and human lung microsomes (2008), Toxicol. Appl. Pharmacol., 233, 420-427.
[Large 1972] Large, P.; Boulton, C.; Crabbe, M. The reduced nicotinamide-adenine dinucleotide phosphate- and oxygen-dependent N-oxygenation of trimethylamine by Pseudomonas aminovorans (1972), Biochem. J., 128, 137P-138P.
[Lang 1998] Lang, D.H.; Yeung, C.K.; Peter, R.M.; Ibarra, C.; Gasser, R.; Itagaki, K.; Philpot, R.M.; Rettie, A.E. Isoform specificity of trimethylamine N-oxygenation by human flavin-containing monooxygenase (FMO) and P450 enzymes: selective catalysis by FMO3 (1998), Biochem. Pharmacol., 56, 1005-1012.
[Catucci 2012] Catucci, G.; Gilardi, G.; Jeuken, L.; Sadeghi, S. In vitro drug metabolism by C-terminally truncated human flavin-containing monooxygenase 3 (2012), Biochem. Pharmacol., 83, 551-558.
[Strøm 1980] Strøm, A. Biosynthesis of trimethylamine oxide in Calanus finmarchicus. Properties of a soluble trimethylamine monooxygenase (1980), Comp. Biochem. Physiol. B, 65, 243-249.
[Haining 1997] Haining, R.; Hunter, A.; Sadeque, A.; Philpot, R.; Rettie, A. Baculovirus-mediated expression and purification of human FMO3: Catalytic, immunochemical, and structural characterization (1997), Drug Metab. Dispos., 25, 790-797.
[Gut 1991] Gut, I.; Conney, A.H. The FAD-containing monooxygenase-catalyzed N-oxidation and demethylation of trimethylamine in rat liver microsomes (1991), Drug Metabol. Drug Interact., 9, 201-208.
[Dolphin 1997] Dolphin, C.; Riley, J.; Smith L, R.; Shephard, E.; Phillips, I. Structural organization of the human flavin-containing monooxygenase 3 gene (FMO3), the favored candidate for fish-odor syndrome, determined directly from genomic DNA (1997), Genomics, 46, 260-267.
[Treacy 1998] Treacy, E.; Akerman, B.; Chow, L.; Youil, R.; Bibeau, C.; Lin, J.; Bruce, A.; Knight, M.; Danks, D.; Cashman, J.; Forrest, S. Mutations of the flavin-containing monooxygenase gene (FMO3) cause trimethylaminuria, a defect in detoxication (1998), Hum. Mol. Genet., 7, 839-845.
[Burnettt 1994] Burnettt, V.; Lawton, M.; Philpot, R. Cloning and sequencing of flavin-containing monooxygenases FMO3 and FMO4 from rabbit and characterization of FMO3 (1994), J. Biol. Chem., 269, 14314-14322.
[Koukouritaki 2005] Koukouritaki, S.; Poch, M.; Cabacungan, E.; McCarver, D.; Hines, R. Discovery of novel flavin-containing monooxygenase 3 (FMO3) single nucleotide polymorphisms and functional analysis of upstream haplotype variants (2005), Mol. Pharmacol., 68, 383-392.
[Chen 2011] Chen, Y.; Patel, N.A.; Crombie, A.; Scrivens, J.H.; Murrell, J.C. Bacterial flavin-containing monooxygenase is trimethylamine monooxygenase (2011), Proc. Natl. Acad. Sci. USA, 108, 17791-17796.
[Mitchell 2010] Mitchell, S.; Smith, R. A physiological role for flavin-containing monooxygenase (FMO3) in humans (2010), Xenobiotica, 40, 301-305.
[Fedejko-Kap 2011] Fedejko-Kap, B.; Niemira, M.; Radominska-Pandya, A.; Mazerska, Z. Flavin monooxygenases, FMO1 and FMO3, not cytochrome P450 isoenzymes, contribute to metabolism of anti-tumour triazoloacridinone, C-1305, in liver microsomes and HepG2 cells (2011), Xenobiotica, 41, 1044-1055.
[Goris 2020] Goris, M.; Puntervoll, P.; Rojo, D.; Claussen, J.; Larsen, Ã.; Garcia-Moyano, A.; Almendral, D.; Barbas, C.; Ferrer, M.; Bjerga, G. Use of flavin-containing monooxygenases for conversion of trimethylamine in salmon protein hydrolysates (2020), Appl. Environ. Microbiol., 86, e02105-20 .
[Wang 2021] Wang, X.; Zhang, N.; Teng, Z.; Wang, P.; Zhang, W.; Chen, X.; Zhang, Y.; Chen, Y.; Fu, H.; Li, C. Structural and mechanistic insights into dimethylsulfoxide formation through dimethylsulfide oxidation (2021), Front. Microbiol., 12, 735793 .